Enzyme: phenylacetone monooxygenase
EC 1.14.13.92
Class: Oxidoreductases > Acting on paired donors, with incorporation or reduction of molecular oxygen > With NADH or NADPH as one donor, and incorporation of one atom of oxygen into the other donor
Systematic name: phenylacetone,NADPH:oxygen oxidoreductase
Also called: PAMO

[Reaction]
* phenylacetone + NADPH + H+ + O2 = benzyl acetate + NADP+ + H2O

[Reactions in KEGG]
* Phenylacetone + NADPH + H+ + Oxygen <=> Benzyl acetate + NADP+ + H2O (R07201)

[Substrates]
* phenylacetone; NADPH; H+; O2

[Products]
* benzyl acetate; NADP+; H2O

[Comment]
* A flavoprotein (FAD). NADH cannot replace NADPH as coenzyme. In addition to phenylacetone, which is the best substrate found to date, this Baeyer-Villiger monooxygenase can oxidize other aromatic ketones [1-(4-hydroxyphenyl)propan-2-one, 1-(4-hydroxyphenyl)propan-2-one and 3-phenylbutan-2-one], some alipatic ketones (e.g. dodecan-2-one) and sulfides (e.g. 1-methyl-4-(methylsulfanyl)benzene).

[Orthologs]
* phenylacetone monooxygenase (PAMO, K18229)

[History]
* EC 1.14.13.92 created 2005

[References]
* Malito E et al. Crystal structure of a Baeyer-Villiger monooxygenase. Proc Natl Acad Sci U S A 101:13157-62 (2004) PMID:15328411
* Fraaije MW et al. Discovery of a thermostable Baeyer-Villiger monooxygenase by genome mining. Appl Microbiol Biotechnol 66:393-400 (2005) PMID:15599520
